NLGN2
Organism: Homo sapiens
Identifier: Q8NFZ4
Protein name: Neuroligin-2

Regulation collected from pathway and interaction resources:
NRXN1 (Neurexin-1) activates NLGN2 [CellChatDB, CellPhoneDB, HPRD, Ramilowski2015, SIGNOR, Wang; PMID 8576240, 22626542, 22626543]
NRXN1 (Neurexin-1-beta) activates NLGN2 [CellChatDB, CellPhoneDB, HPRD, Ramilowski2015, SIGNOR, Wang; PMID 8576240, 22626542, 22626543]
NRXN2 (Neurexin-2) activates NLGN2 [CellChatDB, CellPhoneDB, Ramilowski2015, SIGNOR, Wang; PMID 22626544, 22626545]
NRXN2 (Neurexin-2-beta) activates NLGN2 [CellChatDB, CellPhoneDB, Ramilowski2015, SIGNOR, Wang; PMID 22626544, 22626545]
NRXN3 (Neurexin-3-beta) activates NLGN2 [CellChatDB, CellPhoneDB, SIGNOR, Wang; PMID 22626546, 22626547]
NRXN3 (Neurexin-3) activates NLGN2 [CellChatDB, CellPhoneDB, SIGNOR, Wang; PMID 22626546, 22626547]
GPHN (Gephyrin) activates NLGN2 [SIGNOR; PMID 25882190]
Signalling regulators without a cited paper, each acts on NLGN2: NRXN3 [Ramilowski2015]

Intercellular roles and location: adhesion, cell adhesion, cell surface, cell surface ligand, extracellular, intracellular, ligand, plasma membrane, plasma membrane transmembrane, receptor, transmembrane, transmembrane predicted
SIGNOR pathways: GABAergic synapse 